MET6 (SGD:S000000893)
GO-CAM causal activity model. Organism: Saccharomyces cerevisiae S288C.

Annotated activities:
- MET6 has 5-methyltetrahydropteroyltriglutamate-homocysteine S-methyltransferase activity [PMID 3542720]
- MET6 acts in L-methionine biosynthetic process [PMID 1101032]
- MET6 has zinc ion binding [PMID 30358795]
Other statements:
- MET6 (located in cytoplasm) [PMID 14562095]
- MET6 (located in plasma membrane) [PMID 16622836]